FER1L5 (Homo sapiens): relations recorded in Comparative Toxicogenomics Database

FER1L5 is affected by Licochalcone B [PMID 33647349]; acrylamide [PMID 32763439]; benzo[a]pyrene [PMID 27901495]; ethylparaben [PMID 37690743]; valproic acid [PMID 29154799].